Text mining of the figure suggests these Homo sapiens genes: LCK, LAT, GRB2, NPAT, CDK4, CD28

Caption: T Cell Receiptor Signaling Pathway. T-cell receipt signaling pathway and the associated genes identified with the integrated algorithm. The over-expressed and down-expressed genes on the pathway are shown in red and blue respectively.
Paper: Gene and pathway identification with Lp penalized Bayesian logistic regression. Zhenqiu Liu, et al. BMC Bioinformatics. 2008;9:412-412. PMC2567351, Figure 1
Pathway figure: T Cell Receiptor Signaling Pathway
